Organism: Homo sapiens

Complexes listed under this subunit:
[this subunit] x3 [PDB; PDB:6loh, PDB:6jx5]

Subunit: AREL1